clausenamide
Homo sapiens, Comparative Toxicogenomics Database, MeSH C053048

Effects on cell and tissue processes:
- Ketoconazole inhibits the reaction [[Rifampin results in decreased xenobiotic export from cell] which results in decreased export of clausenamide], in Caco-2 Cells (PMID 26301745)
- [Rifampin results in decreased xenobiotic export from cell] which results in decreased export of clausenamide, in Caco-2 Cells (PMID 26301745)
- Verapamil inhibits the reaction [[Rifampin results in decreased xenobiotic export from cell] which results in decreased export of clausenamide], in Caco-2 Cells (PMID 26301745)
